UDP-glucuronic acid decarboxylase 1 (gene UXS1, UniProt Q8NBZ7, HMDBP03150, locus 2q12.2); also called UDP-glucuronate decarboxylase 1, UGD, UXS-1

Organism: Homo sapiens
EC: 4.1.1.35
Location: Single-pass type II membrane protein; Golgi apparatus; Golgi stack membrane
General function: Involved in catalytic activity
Specific function: Catalyzes the NAD-dependent decarboxylation of UDP-glucuronic acid to UDP-xylose. Necessary for the biosynthesis of the core tetrasaccharide in glycosaminoglycan biosynthesis.
Domains: Epimerase (PF01370), UXS1_N (PF11803)

Reactions:
reaction R01384 (experimental data)

Pathways:
Amino sugar and nucleotide sugar metabolism (map00520); Galactosemia II (GALK) (SMP00495); Galactosemia III (SMP00496); Nucleotide Sugars Metabolism (SMP00010); Starch and sucrose metabolism (map00500); UDP-alpha-D-xylose biosynthesis

Associated metabolites:
Uridine diphosphate glucuronic acid; UDP-D-Xylose; NAD; NADH; Carbon dioxide

Gene Ontology:
Biological process: UDP-D-xylose biosynthetic process
Cellular component: Golgi cisterna membrane; mitochondrion; integral to membrane
Function: binding; catalytic activity; cofactor binding; coenzyme binding
Molecular function: UDP-glucuronate decarboxylase activity; coenzyme binding; nucleotide binding
Process: cellular metabolic process; metabolic process

References:
PMID 14702039, PMID 15815621, PMID 15489334, PMID 12975309, PMID 12391314